Anoctamin-1 (gene ANO1, UniProt Q5XXA6, HMDBP07439, locus 11q13.3); also called Discovered on gastrointestinal stromal tumors protein 1, Oral cancer overexpressed protein 2, Transmembrane protein 16A, Tumor-amplified and overexpressed sequence 2

Organism: Homo sapiens
Location: Cell membrane; Cytoplasm; Multi-pass membrane protein
General function: Involved in intracellular calcium activated chloride ch
Specific function: Acts as a calcium-activated chloride channel. Required for normal tracheal development
Domains: DUF590 (PF04547)

Associated metabolites
Calcium; Chloride ion

References
PMID 14702039, PMID 15489334, PMID 16906560, PMID 12739008, PMID 15215166, PMID 16261155